Enzyme: mono(ethylene terephthalate) hydrolase
EC 3.1.1.102
Class: Hydrolases > Acting on ester bonds > Carboxylic-ester hydrolases
Systematic name: 4-[(2-hydroxyethoxy)carbonyl]benzoate acylhydrolase
Also called: MHET hydrolase; MHETase

Reaction:
4-[(2-hydroxyethoxy)carbonyl]benzoate + H2O = terephthalate + ethylene glycol

Reactions in KEGG:
4-(2-Hydroxyethoxycarbonyl)benzoate + H2O <=> Terephthalate + Ethylene glycol (R11541)

Substrates:
4-[(2-hydroxyethoxy)carbonyl]benzoate; H2O

Products:
terephthalate; ethylene glycol

Pathways:
Polycyclic aromatic hydrocarbon degradation (map00624)
Metabolic pathways (map01100)
Microbial metabolism in diverse environments (map01120)

Comment:
The enzyme, isolated from the bacterium Ideonella sakaiensis, has no activity with poly(ethylene terephthalate) PET (cf. EC 3.1.1.101, poly(ethylene terephthalate) hydrolase).

Orthologs:
mono(ethylene terephthalate) hydrolase (K21105)

History:
EC 3.1.1.102 created 2016

References:
Yoshida S et al. A bacterium that degrades and assimilates poly(ethylene terephthalate). Science 351:1196-9 (2016) PMID:26965627
